Text mining of the figure suggests these Homo sapiens genes: TPMT, PACSIN2, ITPA, GMPS, NUDT15

Caption: Thiopurine metabolic pathway and possible biomarkers for drug-related toxicity. Dashed arrows indicate the impact of PACSIN2 on TPMT activity and the interaction between PACSIN2 and Rac-1. AZA: Azathioprine; ITPA: Inosine triphosphate pyrophosphatase; IMPDH: Inosine-5′-monophosphate dehydrogenase; GMPS: GMP synthase; GST: Glutathione-S-transferase; Me-TIMP: Methyl-thioinosine monophosphate; Me-TITP: Methyl-thioinosinetriphosphate; MP: Mercaptopurine; MMP: Methyl-mercaptopurine; NUDT15: Nudix hydrolase 15; PACSIN2: Protein kinase C and casein kinase substrate in neurons protein 2; TGDP: Thioguanine diphosphate; TGMP: Thioguanine monophosphate; TGTP: Thioguanine triphosphate; TIMP: Thioinosine monophosphate; TITP: Thioinosine triphosphate; TNG: 6-Thioguanine nucleotide; TPMT: Thiopurine S-methyltransferase; TXMP: Thioxanthine monophosphate; 6-TU acid: Thiouric acid; XO: Xanthine oxidase.
Paper: Biomarkers for gastrointestinal adverse events related to thiopurine therapy. Giulia Zudeh, et al. World J Gastroenterol. 2021 Oct 14;27(38):6348-6356. PMC8517779, F1
Pathway figure: Biomarkers for gastrointestinal adverse events related to thiopurine therapy
